Curated chemical-gene interactions, Comparative Toxicogenomics Database
Organism: Oryctolagus cuniculus

Interactions in context:
- the compound inhibits the reaction [Estradiol binds to ESR1 protein] (PMID 9171990)

Compound: Pentachlorophenol (MeSH D010416)
